MNXR121120: reaction in the MetaNetX namespace

Reaction: aldehydo-D-mannose + phosphate = aldehydo-D-mannose 6-phosphate + H2O
Mass and charge balanced.
Compounds:
- aldehydo-D-mannose (MNXM1105806; chebi:37675), C6H12O6, charge 0, SMILES O=C[C@@H](O)[C@@H](O)[C@H](O)[C@H](O)CO
- phosphate (MNXM9; chebi:43474), HO4P, charge -2, SMILES [H]OP(=O)([O-])[O-]
- aldehydo-D-mannose 6-phosphate (MNXM735946; chebi:231735), C6H11O9P, charge -2, SMILES O=C[C@@H](O)[C@@H](O)[C@H](O)[C@H](O)COP(=O)([O-])[O-]
- H2O (WATER; mnx:WATER), H2O, charge 0, SMILES [H]O[H]
EC numbers: 3.1.3

The same reaction in each source database:
- MetaCyc RXN-17724: D-mannose 6-phosphate + H2O => D-mannose + phosphate
- ModelSEED rxn43422: H2O + Mannose-6-phosphate = Phosphate + MANNOSE
